Noncanonical transforming growth factor B signaling in scleroderma fibrosis
Noncanonical transforming growth factor β signaling in scleroderma fibrosis. Maria Trojanowska. Curr Opin Rheumatol. ;21(6):623-629. PMC4020352, F1

Activation of the Smad1 pathway requires cooperation between two ligands, transforming growth factor β (TGF-β) and CCN2, signaling through their cognate receptors. Elevated levels of endoglin [] promote TGF-β signaling through a receptor complex also consisting of ALK5, ALK1, and TGF-β RII, which leads to induced phosphorylation of Smad1 [,]. Concurrent activation of ERK1/2 is required for Smad1 phosphorylation, although the specific role of ERK1/2 in this process has not yet been elucidated []. Binding of CCN2 to the αvβ3 integrin receptor activates ERK1/2 in a Src-dependent manner. As CCN2 has been shown to bind TGF-β and enhance TGF-β receptor binding and signaling [], activation of Smad1/Erk1/2 signaling can occur in a spatially and temporally coordinated manner. Smad1 and Erk1/2 activate CCN2 gene expression leading to elevated CCN2 production, which then contributes to sustained activation of this pathway. Several components of this signaling pathway are expressed at elevated levels in scleroderma (SSc) fibroblasts, including ALK5, endoglin, αvβ3 integrin, Erk1/2, Smad1, and CCN2.

Automatic matches of the figure's words to Homo sapiens gene names (unchecked): CCN2, SRC, SMAD1, SMAD2
